Plxdc2
Organism: Mus musculus
Protein name: Plexin domain-containing protein 2

Ligands in cell-cell communication lists:
1. Serpinf1 (Pigment epithelium-derived factor): listed by ConnectomeDB2025, LIANA mouse consensus; inferred from the human pair; PMID 25535841